Pathway figure: Complete biosynthetic pathway of helvolic acid
Paper: Biosynthesis of helvolic acid and identification of an unusual C-4-demethylation process distinct from sterol biosynthesis. Jian-Ming Lv, et al. Nat Commun. 2017;8:1644. PMC5696383, F4

Caption: Complete biosynthetic pathway of helvolic acid. Biosynthesis of helvolic acid includes nine steps from the universal triterpenoid progenitor (3 S)-2,3-oxidosqualene. Following the cyclization to the tetracyclic protosta-17(20)Z,24-dien-3β-ol (2) by HelA, HelB1-mediated and HelB2-mediated oxidation at C-4 and C-16, HelD2-dependent acetylation of 16-OH, oxidation of C-21 by HelB4, and HelC-dependent oxidative decarboxylation yield the fusidane skeleton 14, which is further modified in three additional steps mediated by HelB3, HelD1, and HelE to give helvolic acid. The premature decarboxylation (or dehydrogenation) by HelC prevents HelB1-mediated, HelB2-mediated, HelD2-mediated, and HelB4-mediated tailoring
